Ortholog: Kyanoviridae cytidyltransferase
KEGG ortholog K27934

[Functional classification]
- KEGG Orthology (KO) > Not Included in Pathway or Brite > Unclassified: genetic information processing > Viral proteins
